MNXR170356: deamido-NAD+:hydrogencarbonate nicotinate-beta-D-ribonucleotidyltransferase

Reaction: hydrogencarbonate + deamido-NAD(+) = 2 H(+) + AMP + pyridinium-3,5-dicarboxylate mononucleotide
Mass and charge balanced.
Compounds:
- hydrogencarbonate (MNXM1094693; chebi:17544), CHO3, charge -1, SMILES [H]OC(=O)[O-]
- deamido-NAD(+) (MNXM1103300; chebi:58437), C21H24N6O15P2, charge -2, SMILES NC1=NC=NC2=C1N=CN2[C@@H]1O[C@H](COP(=O)([O-])OP(=O)([O-])OC[C@H]2O[C@@H]([N+]3=CC(C(=O)[O-])=CC=C3)[C@H](O)[C@@H]2O)[C@@H](O)[C@H]1O
- H(+) (MNXM1; mnx:PROTON), H, charge 1, SMILES [H+]
- AMP (MNXM728294; chebi:456215), C10H12N5O7P, charge -2, SMILES NC1=NC=NC2=C1N=CN2[C@@H]1O[C@H](COP(=O)([O-])[O-])[C@@H](O)[C@H]1O
- pyridinium-3,5-dicarboxylate mononucleotide (MNXM745224; chebi:137353), C12H11NO11P, charge -3, SMILES O=C([O-])C1=CC(C(=O)[O-])=C[N+]([C@@H]2O[C@H](COP(=O)([O-])[O-])[C@@H](O)[C@H]2O)=C1
EC numbers: 2.5.1.143 (pyridinium-3,5-biscarboxylic acid mononucleotide synthase)

The same reaction in each source database:
- KEGG R12017 (deamido-NAD+:hydrogencarbonate nicotinate-beta-D-ribonucleotidyltransferase): Deamino-NAD+ + HCO3- <=> AMP + Pyridinium-3,5-biscarboxylic acid mononucleotide
- MetaCyc RXN-19042: nicotinate adenine dinucleotide + hydrogen carbonate => pyridin-1-ium-3,5-dicarboxylate mononucleotide + AMP + 2 H+
- Rhea 54756: deamido-NAD(+) + hydrogencarbonate = pyridinium-3,5-dicarboxylate mononucleotide + AMP + 2 H(+)
- ModelSEED rxn46283: H2CO3 + Deamido-NAD = AMP + 2 H+ + P2CMN
